Pathway figure: The coagulation pathway and target sites for anticoagulant drugs., The coagulation pathway is a cascade of enzymatic conversions, each activating the next enzyme (Factor) in the sequence
Paper: Cardiovascular Drugs: Implications for Dental Practice Part 2—Antihyperlipidemics and Antithrombotics. Daniel E Becker. Anesth Prog. 2008 Summer;55(2):49-56. PMC2424016, Figure 3
Automatic matches of the figure's words to Homo sapiens gene names (unchecked): FGA, FGB, FGG

Caption: The coagulation pathway and target sites for anticoagulant drugs., The coagulation pathway is a cascade of enzymatic conversions, each activating the next enzyme (Factor) in the sequence. The final enzyme in this pathway is thrombin, also called Factor IIa, which catalyzes the conversion of fibrinogen to fibrin strands. Warfarin (W) acts by inhibiting synthesis of factors in the liver. In contrast, heparin (H) acts to inhibit factors that have become activated within the bloodstream. Thrombin can be activated by either of 2 pathways. The intrinsic pathway is initiated within the bloodstream by platelet thromboplastin. H influences this pathway by inhibiting Factor IXa. However, it also inhibits Factors Xa and IIa within the common pathway, and its activity must be monitored using the activated partial thromboplastin time (aPTT). The extrinsic pathway functions outside the bloodstream, initiated by tissue thromboplastin. This pathway is influenced most by W because it inhibits hepatic synthesis of Factor VII, the most essential factor in this pathway. The anticoagulant activity of W is monitored using the prothrombin time (PT), which is now standardized as the international normalized ratio (INR). Newer agents, commencing with the low–molecular-weight Hs (L) have greater specificity for inhibiting Factor Xa and thrombin within the common pathway and generally do not require therapeutic monitoring.
